Organism: Macrophomina phaseolina (strain MS6) (Charcoal rot fungus)

Member: Hybrid PKS-NRPS synthetase mpsA, gene mpsA, UniProt K2QYX5, EC 2.3.1.-, 6.3.2.-
  Cofactors: pantetheine 4'-phosphate
  Function: Hybrid PKS-NRPS synthetase; part of the gene cluster that mediates the biosynthesis of macrophasetins, 3-decalinoyltetramic acids (DTAs) which feature a tetramate (pyrrolidine-2,4-dione) unit connected to a decalin fragment and that have potent bioactivities (PubMed:36452919). The PKS-NRPS mpsA together with its associated enoylreductase partner mpsG incorporate one unit of acetyl-CoA, seven units of malonyl-CoA, and one unit of L-alanine to assemble the linear tetramic acid intermediate corresponding to the backbone of macrophasetins (PubMed:36452919). Without the Diels-Alderase mpsD, the mpsA/G product can undergo the non-enzymatic intramolecular Diels-Alder (IMDA) reaction to generate both macrophasetin A and macrophasetin B (PubMed:36452919). Catalyzed by mpsD, the linear tetramic acid intermediate is thoroughly converted to macrophasetin A via the endo-IMDA reaction in a regioselective and stereoselective manner (PubMed:36452919). Finally, the cytochrome P450 monooxygenase mpsF catalyzes the hydroxylation at C20 to yield the end product macrophasetin C (PubMed:36452919).
  Evidence for the pathway: experimental (PMID:36452919)
Member: Diels-Alderase mpsD, gene mpsD, UniProt K2SE88, EC 5.5.1.-
  Function: Diels-Alderase; part of the gene cluster that mediates the biosynthesis of macrophasetins, 3-decalinoyltetramic acids (DTAs) which feature a tetramate (pyrrolidine-2,4-dione) unit connected to a decalin fragment and that have potent bioactivities (PubMed:36452919). The PKS-NRPS mpsA together with its associated enoylreductase partner mpsG incorporate one unit of acetyl-CoA, seven units of malonyl-CoA, and one unit of L-alanine to assemble the linear tetramic acid intermediate corresponding to the backbone of macrophasetins (PubMed:36452919). Without the Diels-Alderase mpsD, the mpsA/G product can undergo the non-enzymatic intramolecular Diels-Alder (IMDA) reaction to generate both macrophasetin A and macrophasetin B (PubMed:36452919). Catalyzed by mpsD, the linear tetramic acid intermediate is thoroughly converted to macrophasetin A via the endo-IMDA reaction in a regioselective and stereoselective manner (PubMed:36452919). Finally, the cytochrome P450 monooxygenase mpsF catalyzes the hydroxylation at C20 to yield the end product macrophasetin C (PubMed:36452919).
  Evidence for the pathway: experimental (PMID:36452919)
Member: Cytochrome P450 monooxygenase mpsF, gene mpsF, UniProt K2RQZ2, EC 1.-.-.-
  Cofactors: heme
  Function: Cytochrome P450 monooxygenase; part of the gene cluster that mediates the biosynthesis of macrophasetins, 3-decalinoyltetramic acids (DTAs) which feature a tetramate (pyrrolidine-2,4-dione) unit connected to a decalin fragment and that have potent bioactivities (PubMed:36452919). The PKS-NRPS mpsA together with its associated enoylreductase partner mpsG incorporate one unit of acetyl-CoA, seven units of malonyl-CoA, and one unit of L-alanine to assemble the linear tetramic acid intermediate corresponding to the backbone of macrophasetins (PubMed:36452919). Without the Diels-Alderase mpsD, the mpsA/G product can undergo the non-enzymatic intramolecular Diels-Alder (IMDA) reaction to generate both macrophasetin A and macrophasetin B (PubMed:36452919). Catalyzed by mpsD, the linear tetramic acid intermediate is thoroughly converted to macrophasetin A via the endo-IMDA reaction in a regioselective and stereoselective manner (PubMed:36452919). Finally, the cytochrome P450 monooxygenase mpsF catalyzes the hydroxylation at C20 to yield the end product macrophasetin C (PubMed:36452919).
  Evidence for the pathway: experimental (PMID:36452919)
Member: Trans-enoyl reductase mpsG, gene mpsG, UniProt P0DTN5, EC 1.-.-.-
  Function: Trans-enoyl reductase; part of the gene cluster that mediates the biosynthesis of macrophasetins, 3-decalinoyltetramic acids (DTAs) which feature a tetramate (pyrrolidine-2,4-dione) unit connected to a decalin fragment and that have potent bioactivities (PubMed:36452919). The PKS-NRPS mpsA together with its associated enoylreductase partner mpsG incorporate one unit of acetyl-CoA, seven units of malonyl-CoA, and one unit of L-alanine to assemble the linear tetramic acid intermediate corresponding to the backbone of macrophasetins (PubMed:36452919). Without the Diels-Alderase mpsD, the mpsA/G product can undergo the non-enzymatic intramolecular Diels-Alder (IMDA) reaction to generate both macrophasetin A and macrophasetin B (PubMed:36452919). Catalyzed by mpsD, the linear tetramic acid intermediate is thoroughly converted to macrophasetin A via the endo-IMDA reaction in a regioselective and stereoselective manner (PubMed:36452919). Finally, the cytochrome P450 monooxygenase mpsF catalyzes the hydroxylation at C20 to yield the end product macrophasetin C (PubMed:36452919).
  Evidence for the pathway: experimental (PMID:36452919)

Pathway: Secondary metabolite biosynthesis in Macrophomina phaseolina (strain MS6) (Charcoal rot fungus).
